Pathway: protoporphyrin-IX biosynthesis
Organism: Desulfatibacillum aliphaticivorans

Class: Porphyrin-containing compound metabolism

Sub-pathway: 5-aminolevulinate from L-glutamyl-tRNA(Glu)
Step 1 of 2: Glutamyl-tRNA reductase, gene hemA (Dalk_3439), UniProt B8FLI1, EC 1.2.1.70
  (S)-4-amino-5-oxopentanoate + tRNA(Glu) + NADP(+) = L-glutamyl-tRNA(Glu) + NADPH + H(+) [RHEA:12344]
  Evidence for the pathway: by sequence model
Step 2 of 2: Glutamate-1-semialdehyde 2,1-aminomutase, gene hemL (Dalk_2855), UniProt B8FBA1, EC 5.4.3.8
  (S)-4-amino-5-oxopentanoate = 5-aminolevulinate [RHEA:14265]
  Cofactors: pyridoxal 5'-phosphate
  Location: Cytoplasm
  Evidence for the pathway: by sequence model
